# class a rhodopsin peptide orexin
Organism: Homo sapiens
Source: GPCRdb, functional category of intercellular communication
Parent category: receptor

Members (2):
1. HCRTR1, HCRTR2